Cyenopyrafen
KEGG compound C18545

[Properties]
  Formula: C24H31N3O2
  Exact mass: 393.2416
  Mol weight: 393.5218

[Classification]
  Pesticides > Pesticides > Insecticides > Acaricides

[Cross-references]
  CAS: 560121-52-0
  PubChem: 124489219
  ChEBI: 81820
